Reaction: S-adenosyl-L-homocysteine (MNXM1102167) + H(+) (MNXM1) + laricitrin (MNXM2389) = S-adenosyl-L-methionine (MNXM1363767) + myricetin (MNXM1936)
Mass and charge balanced.
Compounds:
- S-adenosyl-L-homocysteine (MNXM1102167; chebi:57856), C14H20N6O5S, charge 0, SMILES NC1=NC=NC2=C1N=CN2[C@@H]1O[C@H](CSCC[C@H]([NH3+])C(=O)[O-])[C@@H](O)[C@H]1O
- H(+) (MNXM1; mnx:PROTON), H, charge 1, SMILES [H+]
- laricitrin (MNXM2389; chebi:60006), C16H11O8, charge -1, SMILES COC1=C(O)C(O)=CC(C2=C([O-])C(=O)C3=C(C=C(O)C=C3O)O2)=C1
- S-adenosyl-L-methionine (MNXM1363767; chebi:59789), C15H23N6O5S, charge 1, SMILES C[S+](CC[C@H]([NH3+])C(=O)[O-])C[C@H]1O[C@@H](N2C=NC3=C2N=CN=C3N)[C@H](O)[C@@H]1O
- myricetin (MNXM1936; chebi:58395), C15H9O8, charge -1, SMILES O=C1C([O-])=C(C2=CC(O)=C(O)C(O)=C2)OC2=C1C(O)=CC(O)=C2

The same reaction in each source database:
- KEGG: Myricetin + S-Adenosyl-L-methionine <=> Laricitrin + S-Adenosyl-L-homocysteine
- MetaCyc: S-adenosyl-L-methionine + myricetin => H+ + laricitrin + S-adenosyl-L-homocysteine
- Rhea: myricetin + S-adenosyl-L-methionine = laricitrin + S-adenosyl-L-homocysteine + H(+)
- ModelSEED: S-Adenosyl-L-methionine + Myricetin = S-Adenosyl-homocysteine + H+ + Laricitrin

Names: S-adenosyl-L-methionine:myricetin O-methyltransferase; R06815; myricetin O-methyltransferase; flavonoid 3',5'-methyltransferase
EC numbers: 2.1.1.149 (Transferred entry: 2.1.1.267); 2.1.1.267 (flavonoid 3',5'-methyltransferase)
Source identifiers: KEGG R06815, MetaCyc RXN-8451, Rhea 25629, ModelSEED rxn04630
MetaNetX MNXR195985
